MNXR199855: reaction in the MetaNetX namespace

Reaction: 4-hydroxy-3-[(2R,6E,8E)-2-methyldeca-6,8-dienoyl]-5-phenyl-1H-pyridin-2-one (MNXM1559756) + an oxidized flavin (MNXM729100) + 2 H2O (WATER) = 5-benzyl-4-hydroxy-3-[(2R,6E,8E)-2-methyldeca-6,8-dienoyl]-1,5-dihydropyrrol-2-one (MNXM1559757) + a reduced flavin (MNXM728238) + O2 (MNXM735438)
Not balanced or not checked.
EC numbers: 1.14.19

The same reaction in each source database:
- MetaCyc RXN-23171: 5-benzyl-4-hydroxy-3-[(2R,6E,8E)-2-methyldeca-6,8-dienoyl]-1,5-dihydropyrrol-2-one + a reduced [NADPH-hemoprotein reductase] + dioxygen + H+ => 4-hydroxy-3-[(2R,6E,8E)-2-methyldeca-6,8-dienoyl]-5-phenyl-1H-pyridin-2-one + an oxidized [NADPH-hemoprotein reductase] + 2 H2O
